Organism: Arabidopsis thaliana

Receptors in cell-cell communication lists:
WAK1 (Wall-associated receptor kinase 1): listed by PlantPhoneDB; from IntAct

Ligand: GRP3S
Protein name: Glycine-rich protein 3 short isoform